Reaction: H2O + 4-Methylumbelliferyl acetate <-> Acetate + 4-Methylumbelliferone (SABIO-RK)

Actinidia eriantha: carboxylesterase (EC 3.1.1.1), CXE1 (Q0ZPV7). Source: High-resolution crystal structure of plant carboxylesterase AeCXE1, from Actinidia eriantha, and its complex with a high-affinity inhibitor paraoxon (PMID 17256879).
  - H2O + 4-Methylumbelliferyl acetate => 4-Methylumbelliferone + Acetate; recombinant; pH 8, 25 °C; kcat/Km(4-Methylumbelliferyl acetate) 4.83e+04 ± 3500 M^-1 s^-1, Km(4-Methylumbelliferyl acetate) 3.33e-05 ± 4.5e-06 M, kcat 1.61 ± 0.1 s^-1
Homo sapiens: carboxylesterase (EC 3.1.1.1), CES2 (O00748). Source: Hydrolysis of capecitabine to 5'-deoxy-5-fluorocytidine by human carboxylesterases and inhibition by loperamide (PMID 15687373).
  - 4-Methylumbelliferyl acetate + H2O => Acetate + 4-Methylumbelliferone; tissue liver; inhibited by Loperamide
  - H2O + 4-Methylumbelliferyl acetate => 4-Methylumbelliferone + Acetate; tissue liver; inhibited by Dolasetron mesylate
  - H2O + 4-Methylumbelliferyl acetate => Acetate + 4-Methylumbelliferone; tissue liver; inhibited by Docetaxel anhydrous
  - 4-Methylumbelliferyl acetate + H2O => 4-Methylumbelliferone + Acetate; tissue liver; inhibited by Capecitabine
  - 4-Methylumbelliferyl acetate + H2O => Acetate + 4-Methylumbelliferone; tissue liver; inhibited by Atropine
  - 4-Methylumbelliferyl acetate + H2O => Acetate + 4-Methylumbelliferone; tissue liver; inhibited by Dexamethasone
Homo sapiens: carboxylesterase (EC 3.1.1.1), CES1A1a (Q6LAP9). Source: Hydrolysis of capecitabine to 5'-deoxy-5-fluorocytidine by human carboxylesterases and inhibition by loperamide (PMID 15687373).
  - 4-Methylumbelliferyl acetate + H2O => Acetate + 4-Methylumbelliferone; tissue liver; inhibited by Loperamide; rate law Inhibition; pH 7.4; IC50(Loperamide) 0.00044 ± 8.5e-05 M, Ki(Loperamide) 1.5e-06 ± 1.4e-07 M, concentration(4-Methylumbelliferyl acetate) 0.0001 to 0.0005 M
  - 4-Methylumbelliferyl acetate + H2O => 4-Methylumbelliferone + Acetate; tissue liver; inhibited by Dolasetron mesylate
  - H2O + 4-Methylumbelliferyl acetate => 4-Methylumbelliferone + Acetate; tissue liver; inhibited by Docetaxel anhydrous
  - 4-Methylumbelliferyl acetate + H2O => 4-Methylumbelliferone + Acetate; tissue liver; inhibited by Capecitabine
  - 4-Methylumbelliferyl acetate + H2O => 4-Methylumbelliferone + Acetate; tissue liver; inhibited by Atropine
Homo sapiens: methylumbelliferyl-acetate deacetylase (EC 3.1.1.56), CES2 (O00748). Source: Purification and cloning of a broad substrate specificity human liver carboxylesterase that catalyzes the hydrolysis of cocaine and heroin (PMID 9169443).
  - H2O + 4-Methylumbelliferyl acetate => Acetate + 4-Methylumbelliferone; tissue liver; rate law Michaelis-Menten; 37 °C; Km(4-Methylumbelliferyl acetate) 0.00015 M, kcat/Km(4-Methylumbelliferyl acetate) 1e+06 M^-1 s^-1, concentration(unknown compound) 2.083e-05 katal l^-1, concentration(4-Methylumbelliferyl acetate) 1.25e-05 to 0.0008 M
  - 4-Methylumbelliferyl acetate + H2O => Acetate + 4-Methylumbelliferone; tissue liver; inhibited by Eserine; rate law Irreversible Inhibition; 37 °C; concentration(unknown compound) 2e-08 M, kinact 0.0025 ± 6.667e-05 s^-1, Ki(Eserine) 1e-07 ± 1e-08 M, rate const. 2.5e+04 M^-1 s^-1, concentration(4-Methylumbelliferyl acetate) 1.25e-05 to 0.0008 M, concentration(Eserine) 1.1e-07 to 4.4e-07 M
Homo sapiens: methylumbelliferyl-acetate deacetylase (EC 3.1.1.56), CES1 (P23141). Source: Purification and cloning of a broad substrate specificity human liver carboxylesterase that catalyzes the hydrolysis of cocaine and heroin (PMID 9169443).
  - 4-Methylumbelliferyl acetate + H2O => 4-Methylumbelliferone + Acetate; tissue liver; rate law Michaelis-Menten; 37 °C; kcat/Km(4-Methylumbelliferyl acetate) 3.333e+04 M^-1 s^-1, concentration(4-Methylumbelliferyl acetate) 1.25e-05 to 0.0008 M, concentration(unknown compound) 2.083e-05 katal l^-1, Km(4-Methylumbelliferyl acetate) 0.0008 M